MNXR205389: reaction in the MetaNetX namespace

Reaction: (S)-carnitine (MNXM1105736) [side 1] + Heptadecenoylcarnitine(7) (MNXM1560544) [side 2] = (S)-carnitine (MNXM1105736) [side 2] + Heptadecenoylcarnitine(7) (MNXM1560544) [side 1]
Mass and charge balanced. Transport between compartments.

The same reaction in each source database:
- VMH HMR_2649: L-Carnitine [cytosol] + Heptadecenoylcarnitine(7) [mitochondrion] => L-Carnitine [mitochondrion] + Heptadecenoylcarnitine(7) [cytosol]
- VMH HMR_2813: L-Carnitine [cytosol] + Heptadecenoylcarnitine(7) [endoplasmic reticulum] => L-Carnitine [endoplasmic reticulum] + Heptadecenoylcarnitine(7) [cytosol]
